Organism: Homo sapiens

Steps:

Step 1: Defective RDH5 does not oxidise 11cROL to 11cRAL and causes RPA
Failed reaction: it does not take place, and no products form. Normal inputs: RLBP1:11cROL + NAD
Location: cytosol
Defective catalyst: RDH5 mutants [endoplasmic reticulum membrane], lacking its normal all-trans-retinol dehydrogenase (NAD+) activity (EC 1.1.1.105)
11-cis-retinol dehydrogenase (RDH5) can reversibly catalyse the oxidation of all-trans-retinol (atROL, bound to RLBP1) to all-trans-retinal (atRAL) in retinal pigment epithelium (RPE) cells using NAD+ as cofactor. Defective RDH5 causes retinitis punctata albescens (RPA, also called fundus albipunctatus, FA; MIM:136880). RPA (an autosomal recessive disorder) is a form of stationary congenital night blindness characterised by a reduced regeneration rate of rod and cone photoreceptors and yellow-white lesions within the retina or the RPE. Mutations causing RPA include G238W (Gonzalez-Fernandez et al. 1999, Yamamoto et al. 1999), R280H (Gonzalez-Fernandez et al. 1999, Kuroiwa et al. 2000, Nakamura et al. 2000), A294P (Gonzalez-Fernandez et al. 1999), V177G (Gonzalez-Fernandez et al. 1999, Kuroiwa et al. 2000) and R157W (Cideciyan et al. 2000).
Where:
  RLBP1:11cROL = complex of RLBP1, 11cROL
  11cROL = 11-cis-retinol
  RDH5 mutants = any of RDH5 G238W, RDH5 R157W, RDH5 R280H, RDH5 V177G, RDH5 A294P
References, PMID: 11053295, 10617778, 10369264, 11078852, 11153648

Genes (2): RDH5, RLBP1

These steps make up the pathway: Defective visual phototransduction due to RDH5 loss of function
Reactome R-HSA-9918438

Parent pathway: Retinoid cycle disease events

11-cis-retinol dehydrogenase (RDH5) can reversibly catalyse the oxidation of all-trans-retinol (atROL, bound to RLBP1) to all-trans-retinal (atRAL) in retinal pigment epithelium (RPE) cells using NAD+ as cofactor. Defective RDH5 causes retinitis punctata albescens (RPA, also called fundus albipunctatus, FA; MIM:136880). RPA (an autosomal recessive disorder) is a form of stationary congenital night blindness characterised by a reduced regeneration rate of rod and cone photoreceptors and yellow-white lesions within the retina or the RPE. For review, please refer to Zeitz et al. 2015.
References, PMID: 25307992